PNPLA4 (Patatin-like phospholipase domain-containing protein 4, P41247), Homo sapiens
============================================================

Lipid metabolism enzyme curated in SwissLipids (SLP:000000312). Curated reactions: 8.

1. 2 1-(9Z)-octadecenoylglycerol => glycerol + 1,2-dioleoylglycerol (RHEA:38324)
2. 1-(9Z)-octadecenoylglycerol + 1,2-dioleoylglycerol => 1,2,3-tri-(9Z-octadecenoyl)-sn-glycerol + glycerol (RHEA:38328)
3. 1,3-di-(9Z-octadecenoyl)-sn-glycerol + 1-(9Z)-octadecenoylglycerol => glycerol + 1,2,3-tri-(9Z-octadecenoyl)-sn-glycerol (RHEA:38332)
4. 1,2,3-tri-(9Z-octadecenoyl)-glycerol + H2O => 1,2-di-(9Z-octadecenoyl)-glycerol + (9Z)-octadecenoate + H(+) (RHEA:38381)
5. H2O + 1,2,3-tri-(9Z-octadecenoyl)-sn-glycerol => 1,3-di-(9Z-octadecenoyl)-sn-glycerol + (9Z)-octadecenoate + H+ (RHEA:38388)
6. all-trans-retinyl palmitate + H2O => hexadecanoate + H+ + all-trans-retinol (RHEA:13934)
7. all-trans-retinol + 1,2,3-tri-(9Z-octadecenoyl)-sn-glycerol => all-trans-retinyl oleate + di-(9Z)-octadecenoylglycerol (RHEA:39988)
8. H2O + Triacylglycerol => H+ + Diacylglycerol + Fatty acids (RHEA:12045)